astragalin
Mus musculus, Comparative Toxicogenomics Database, MeSH C001579

Interactions in context:
- astragalin inhibits the reaction [[Galactose co-treated with Aluminum Chloride] results in decreased expression of APP protein] (PMID 35537655)
- astragalin inhibits the reaction [[Galactose co-treated with Aluminum Chloride] results in decreased expression of CAT protein] (PMID 35537655)
- astragalin inhibits the reaction [Lipopolysaccharides results in increased expression of CCL2 mRNA] (PMID 22210036)
- astragalin inhibits the reaction [Lipopolysaccharides results in increased expression of CCL3 mRNA] (PMID 22210036)
- astragalin inhibits the reaction [[Galactose co-treated with Aluminum Chloride] results in increased expression of HES1 protein] (PMID 35537655)
- astragalin inhibits the reaction [[Galactose co-treated with Aluminum Chloride] results in decreased expression of IL10 protein] (PMID 35537655)
- astragalin inhibits the reaction [[Galactose co-treated with Aluminum Chloride] results in increased expression of IL1B protein] (PMID 35537655)
- astragalin inhibits the reaction [Lipopolysaccharides results in increased expression of IL1B mRNA] (PMID 22210036)
- astragalin inhibits the reaction [[Galactose co-treated with Aluminum Chloride] results in increased expression of IL6 protein] (PMID 35537655)
- astragalin inhibits the reaction [Lipopolysaccharides results in increased expression of IL6 mRNA] (PMID 22210036)
- astragalin inhibits the reaction [Lipopolysaccharides results in increased degradation of NFKBIA protein] (PMID 22210036)
- astragalin inhibits the reaction [Lipopolysaccharides results in increased expression of NOS2 mRNA] (PMID 22210036)
- astragalin inhibits the reaction [Lipopolysaccharides results in increased expression of NOS2 protein] (PMID 22210036)
- astragalin inhibits the reaction [[Galactose co-treated with Aluminum Chloride] results in increased expression of NOTCH1 protein] (PMID 35537655)
- astragalin inhibits the reaction [Lipopolysaccharides results in increased expression of PTGS2 mRNA] (PMID 22210036)
- astragalin inhibits the reaction [Lipopolysaccharides results in increased expression of PTGS2 protein] (PMID 22210036)
- astragalin inhibits the reaction [[Galactose co-treated with Aluminum Chloride] results in increased expression of RBPJ protein] (PMID 35537655)
- astragalin inhibits the reaction [[Galactose co-treated with Aluminum Chloride] results in increased expression of and results in increased phosphorylation of RELA protein] (PMID 35537655)
- astragalin inhibits the reaction [Lipopolysaccharides results in increased localization of RELA protein] (PMID 22210036)
- astragalin inhibits the reaction [[Galactose co-treated with Aluminum Chloride] results in increased expression of TNF protein] (PMID 35537655)
- astragalin inhibits the reaction [Lipopolysaccharides results in increased expression of TNF mRNA] (PMID 22210036)

Effects on cell and tissue processes:
- astragalin inhibits the reaction [[Galactose co-treated with Aluminum Chloride] results in increased astrocyte activation], in Astrocytes (PMID 35537655)
- astragalin inhibits the reaction [[Galactose co-treated with Aluminum Chloride] results in increased astrocyte activation], in CA1 Region, Hippocampal (PMID 35537655)
- astragalin inhibits the reaction [[Galactose co-treated with Aluminum Chloride] results in increased astrocyte activation], in Dentate Gyrus (PMID 35537655)
- astragalin inhibits the reaction [[Galactose co-treated with Aluminum Chloride] results in increased astrocyte activation], in Prefrontal Cortex (PMID 35537655)
- astragalin inhibits the reaction [[Galactose co-treated with Aluminum Chloride] results in increased beta-galactosidase activity], in Brain (PMID 35537655)
- astragalin inhibits the reaction [[Galactose co-treated with Aluminum Chloride] results in increased inflammatory response] (PMID 35537655)
- astragalin inhibits the reaction [[Galactose co-treated with Aluminum Chloride] results in decreased learning] (PMID 35537655)
- astragalin inhibits the reaction [[Galactose co-treated with Aluminum Chloride] results in increased leukocyte migration involved in inflammatory response], in Liver (PMID 35537655)
- astragalin inhibits the reaction [[Galactose co-treated with Aluminum Chloride] results in increased leukocyte migration involved in inflammatory response], in Intestine, Small (PMID 35537655)
- astragalin inhibits the reaction [[[Galactose co-treated with Aluminum Chloride] affects lipid catabolic process] which results in increased abundance of Malondialdehyde], in Serum (PMID 35537655)
- astragalin inhibits the reaction [[[Galactose co-treated with Aluminum Chloride] affects lipid catabolic process] which results in increased abundance of Malondialdehyde], in Brain (PMID 35537655)
- astragalin inhibits the reaction [[[Galactose co-treated with Aluminum Chloride] affects lipid catabolic process] which results in increased abundance of Malondialdehyde], in Liver (PMID 35537655)
- astragalin inhibits the reaction [[Galactose co-treated with Aluminum Chloride] results in decreased memory] (PMID 35537655)
- astragalin inhibits the reaction [[Galactose co-treated with Aluminum Chloride] results in increased microglial cell activation], in Microglia (PMID 35537655)
- astragalin inhibits the reaction [[Galactose co-treated with Aluminum Chloride] results in increased microglial cell activation], in CA1 Region, Hippocampal (PMID 35537655)
- astragalin inhibits the reaction [[Galactose co-treated with Aluminum Chloride] results in increased microglial cell activation], in Dentate Gyrus (PMID 35537655)
- astragalin inhibits the reaction [[Galactose co-treated with Aluminum Chloride] results in increased microglial cell activation], in Prefrontal Cortex (PMID 35537655)
